MNXR130939: beta-lactamase

Reaction: ertapenem(1-) (MNXM155774) + H2O (WATER) = Substituted beta-amino acid (MNXM740674)
Not balanced or not checked.
Compounds:
- ertapenem(1-) (MNXM155774; chebi:60071), C22H24N3O7S, charge -1, SMILES C[C@@H](O)[C@H]1C(=O)N2C(C(=O)[O-])=C(S[C@@H]3C[NH2+][C@H](C(=O)NC4=CC=CC(C(=O)[O-])=C4)C3)[C@H](C)[C@H]12
- H2O (WATER; mnx:WATER), H2O, charge 0, SMILES [H]O[H]
- Substituted beta-amino acid (MNXM740674; sabiorkM:6865)
EC numbers: 3.5.2.6 (beta-lactamase)

The same reaction in each source database:
- SABIO-RK 11946: H2O + Ertapenem = Substituted beta-amino acid
